ACOT12 (Homo sapiens): relations recorded in KEGG
The pairs below are inferred automatically from reactions and complexes. Any citations are for those, not for the pair itself.

ACOT12 catalyses a step that follows the step catalysed by AANAT [PMID 238571, 2901103, 8661026, 10843999, 14086739]; ACAA1 [PMID 6766863, 11330072]; ACAA2 [PMID 18371312]; ACAT1 [PMID 5725512, 17371050]; ACSM5; AKR1B10; ALDH6A1 [PMID 1527093]; GCAT; LPCAT2; NAGS; PAFAH2; SAT2 [PMID 238571, 2901103, 10843999, 12803540, 14086739].
ACOT12 catalyses a step that precedes the step catalysed by AACS [PMID 238571, 2901103, 6109001, 7061490, 10843999, 11696000 and 18 more]; AANAT [PMID 238571, 2901103, 8661026, 10843999, 14086739]; AASDHPPT [PMID 11286508, 11696000, 12815048, 15638818, 16423998, 16934754 and 9 more]; ACAA1 [PMID 6766863, 11330072]; ACAA2 [PMID 18371312]; ACAT1 [PMID 5725512]; ACOT2; ACSL4 [PMID 238571, 2901103, 6109001, 10843999, 11696000, 11889465 and 19 more]; ACSM5; ACY1 [PMID 6109001, 9518469, 16951743, 16951744]; ALAS1; ALAS2; ALDH6A1 [PMID 10947204]; ASAH1; AWAT2; BAAT [PMID 238571, 2901103, 6109001, 9153233, 10092594, 10578051 and 13 more]; CERS1; CES5A; COASY; CPT1A [PMID 44, 3955080, 6109001, 7551818, 7977144, 8214594 and 32 more]; CPT1B [PMID 44, 3955080, 6109001, 7551818, 7977144, 8214594 and 32 more]; CPT1C [PMID 44, 3955080, 6109001, 7551818, 7977144, 8214594 and 31 more]; CPT2 [PMID 44, 1528846, 3955080, 6109001, 7551818, 7977144 and 32 more]; ELOVL6; GCAT.
ACOT12 catalyses a step that precedes the step catalysed by GPAT3; HIBCH; JMJD7-PLA2G4B; LPCAT2; LPCAT4; NAGS; PAFAH2; PIGL; PIGW; PLA2G10; PLA2G12A; PLA2G12B; PLA2G1B; PLA2G2A; PLA2G2C; PLA2G2D; PLA2G2E; PLA2G2F; PLA2G3; PLA2G4A; PLA2G4B; PLA2G4E; PLA2G5; PLA2G6; PLB1.
ACOT12 catalyses a step that precedes the step catalysed by PON1; PPT1; SAT2 [PMID 238571, 2901103, 10843999, 12803540, 14086739]; SCP2 [PMID 10706581]; SLC27A5 [PMID 6109001, 10479480, 10749848, 11696000, 11980911, 15638818 and 17 more]; SOAT1; SPTLC1; SUCLA2; SUCLG1; SUCLG2.